IPA canonical pathway Cell Cycle: G1/S Checkpoint Regulation with up-regulated genes in the IR-induced common translatome highlighted in pink
Polysome profiling links translational control to the radioresponse of glioblastoma stem-like cells. Amy Wahba, et al. Cancer Res. ;76(10):3078-3087. PMC4873349, F2

Text mining of the figure suggests these Homo sapiens genes: PAK1IP1, ATM, ATR, MDM2, BMI1, SMAD4, SMAD3, MAX, CDK2, NRG1, SIN3A, SUV39H1
Text mining of the figure suggests these Mus musculus genes: Pak1ip1, Atm, Atr, Mdm2, Bmi1, Smad4, Smad3, Max, Cdk2, Nrg1, Myc, sch, Sin3a, Suv39h1
